MNXR152789: N-acetylneuraminate lyase

Reaction: N-acetyl-beta-neuraminate = aldehydo-N-acetyl-D-mannosamine + pyruvate
Mass and charge balanced.
Compounds:
- N-acetyl-beta-neuraminate (MNXM1106047; chebi:58705), C11H18NO9, charge -1, SMILES CC(=O)N[C@H]1[C@H]([C@H](O)[C@H](O)CO)O[C@](O)(C(=O)[O-])C[C@@H]1O
- aldehydo-N-acetyl-D-mannosamine (MNXM1371306; chebi:17122), C8H15NO6, charge 0, SMILES CC(=O)N[C@H](C=O)[C@@H](O)[C@H](O)[C@H](O)CO
- pyruvate (MNXM23; chebi:15361), C3H3O3, charge -1, SMILES CC(=O)C(=O)[O-]
EC numbers: 4.1.3.3 (N-acetylneuraminate lyase)

The same reaction in each source database:
- SABIO-RK 7666: N-Acetyl-D-neuraminate = Pyruvate + N-Acetyl-D-mannosamine
